Organism: Burkholderia mallei (strain NCTC 10247)

Sub-pathway: D-glyceraldehyde 3-phosphate and glycerone phosphate from D-glucose
Step 2 of 4: Glucose-6-phosphate isomerase, gene pgi (BMA10247_1215), UniProt A3MKI3, EC 5.3.1.9
  alpha-D-glucose 6-phosphate = beta-D-fructose 6-phosphate [RHEA:11816]
  Location: Cytoplasm
  Evidence for the pathway: by sequence model

Sub-pathway: pyruvate from D-glyceraldehyde 3-phosphate
Step 3 of 5: 2,3-bisphosphoglycerate-dependent phosphoglycerate mutase, gene gpmA (BMA10247_2838), UniProt A3MQ23, EC 5.4.2.11
  (2R)-2-phosphoglycerate = (2R)-3-phosphoglycerate [RHEA:15901]
  Evidence for the pathway: by sequence model
Step 4 of 5: Enolase, gene eno (BMA10247_1466), UniProt A3ML77, EC 4.2.1.11
  (2R)-2-phosphoglycerate = phosphoenolpyruvate + H2O [RHEA:10164]
  Cofactors: Mg(2+)
  Location: Cytoplasm. Secreted. Cell surface
  Evidence for the pathway: by sequence model

Pathway: glycolysis (carbohydrate degradation) in Burkholderia mallei (strain NCTC 10247).
